Level of organisation: Organ
Organ: corpus striatum
Component: process loss of dopaminergic neurons (MP:0003244), action increased
Upstream events: Increase, Mitochondrial dysfunction; Proteostasis, impaired; Neuroinflammation
Downstream events: Parkinsonian motor deficits; Neuroinflammation; impaired, Learning and memory
Taxa (evidence): human (high), rat (high), mouse (high)
Life stages: Adult (high)
Sex: Male (high), Female (high)

Name: Degeneration of dopaminergic neurons of the nigrostriatal pathway
Key event 890, AOP-Wiki

Part of:
- Inhibition of the mitochondrial complex I of nigro-striatal neurons leads to parkinsonian motor deficits (AOP 3, as key event)
- Neuron defect induced early behavioral change (AOP 471, as key event)
- Inhibition of the mitochondrial complex III of nigro-striatal neurons leads to parkinsonian motor deficits (AOP 587, as key event)
- Inhibition of the mitochondrial complex II of nigro-striatal neurons leads to parkinsonian motor deficits (AOP 588, as key event)
- Inhibition of the mitochondrial complex IV of nigro-striatal neurons leads to parkinsonian motor deficits (AOP 589, as key event)
- Redox cycling of a chemical by mitochondria leads to degeneration of nigrostriatal dopaminergic neurons (AOP 593, as key event)

How it works:
Degeneration of dopaminergic neurons (DA neurons) within the Substantia Nigra pars compacta (SNpc) i.e. the nigrostriatal pathway, paralleled by the formation of cytoplasmic fibrillar inclusions called Lewy bodies (LB), is regarded as a key event in Parkinson’s disease (PD) and is, in a quantitative manner, directly linked to the occurrence of clinical signs indicative of PD, i.e impaired motor behavior (Shulman et al., 2011; Jellinger et al., 2009, Dickinson 2012, Dauer et al., 2003). The severity of the clinical signs correlates with the degree of nigral cell loss, and the reduced level of dopamine in the striatum. It is estimated that at the onset of clinical signs, 60% of SNpc neurons are lost, corresponding to an 80% depletion of striatal dopamine (Jellinger et al., 2009). PD is clinically and pathologically defined as a progressive disorder: there is a temporally progress, according to a specific pattern, from the brain stem to the nigrostriatal areas and to cortical locations (Braak et al., 2004 and 2009) and there is a temporal increase in the occurrence of LB, of dopamine depletion in the striatum and of loss of DA neurons in the SNpc (Shulman et al., 2012). Indeed, in patients with PD there is a more evident loss of dopamine in striatum compared to SNpc, indicating that striatal dopaminergic nerve terminals are the primary target of the degenerative process in the nigrostriatal pathway and that neuronal loss in SNpc would result as a final outcome (Hornykiewicz et al., 1966; Dauer et al., 2003; Bernhaimer et al., 1973; Pavese et al., 2009). Studies in PD patients and experimental models are also suggesting that progression from striatal terminal to loss of DA neurons occurs through a “dying back” axonopathy pathology and that axonal dysfuction may be an important hallmark in PD (Orimo et al., 2005; Raff et al., 2002; Kim-Han et al., 2011; O’Malley 2010).
In human brain, the classical Lewy body (LB) is characterized at light microscopy by eosinophilic, spherical, intra-cytoplasmatic inclusion and it stains for α-synuclein and ubiqutin proteins which form the ultrastructural fibrillar core of LB visible at transmission electron microscopy. On autopsy, from individuals affected by PD, accumulation of aggregates positive for α-synuclein protein are also observed within neuronal processes, called Lewy neurites (LN), as well as by neurons showing a more diffuse or granular peri-nuclear pattern (Dickson 2012). Because dopaminergic cells are rich in melanin, their loss is detectable by depigmentation of the midbrain at gross pathology examination (Dickson 2012; Shulman et al., 2010). However, it should be noted that, although LB are recognized as characteristic of PD, they are not found in a minority of clinically defined PD cases (Dauer 2003) and they can also be observed in other diseases (Dickson 2012).
The biological function of the nigrostriatal pathway depends on the intactness of its anatomical structure. Preservation of the striatum terminals and of neuronal cell bodies of DA neurons in the SNpc is a prerequisite for the maintenance of the physiological function (Fujita et al., 2014). The nigrostriatal system is anatomically located in the basal ganglia loop which comprises the motor system structures caudate nucleus, putamen, globus pallidum and subsatantia nigra. The caudate nucleus and the putamen are collectively called striatum (David Robinson in: Neurobiology, Springer edition, 1997). The system plays a unique integrative role in the control of movement as part of a system called the “basal ganglia motor loop”. This anatomical loop includes structures in the thalamus, motor and somatosensory cortex and wide regions of surrounding cortex. Neurons of the SN produce dopamine ( DA) and project to the striatum. They give dopaminergic excitatory (D1 receptors) and inhibitory (D2 receptors) inputs to striatal interneurons (GABAergic). These control thalamic output to the motor cortex. Degeneration within the SNpc leads to a decreased thalamic activation of the motor cortex. (Shulman et al., 2011).
The dopaminergic cells localized in the SNpc synthesize the transmitter substance dopamine (DA) and make extensive contacts within the caudate and putamen (the striatum). These DA neurons have a complex morphology and high energy demand. They are provided with very long and dense arborisations projecting into the striatum where DA is released. This unique morphological characteristics demand a high level of energy to maintain the activity at the synaptic level, to compensate for the risk of depolarization of the poorly myelinated fibres and to support a long distance axonal transport. This puts a tremendous burden on mitochondrial functions (Pissadaki et al., 2013). SNpc neurons are provided with specific calcium channels, the L-type Cav 1.3 which are intended to regulate the autonomous firing as “pacemaker”. The high demand of calcium buffering arising from this is handled by the endoplasmic reticulum (ER) and by the mitochondria. This is a function specific for SNpc DA neurons, as the dopaminergic neurons belonging to the ventral tegmental area (VTA) are using Na+ channels as a pacemaker. Additional peculiarities of the neurons of the nigrostriatal pathway are the high number of synapses and the higher probability of these neurons to accumulate misfolded proteins, including α-synuclein. Furthermore, the nigrostriatal pathway metabolism of DA is known to induce oxidative and nitrative stress (Fujita et al., 2014; Asanuma et al., 2003; Cantuti-Castelvetri et al., 2003; Pissadaki et al., 2013) making DA neurons particularly sensitive to oxidative stress (Lotharius and Brundin, 2002). DA neurons in SNpc also have a relatively low mitochondria mass which may contribute to the vulnerability of these neurons (Liang et al., 2007). In addition, increased levels of iron have been observed in SN of PD patients (Gotz et al., 2004) and the high content of iron in dopamine neurons has been reported to trigger oxidative/nitrosative stress and subsequent neurodegeneration (Ayton and Lei 2014; Benshachar et al., 1991). As a consequence, these neurons are particularly sensitive to various stressors that can contribute to their vulnerability and preferential loss (Fujita et al., 2014).

How it is measured or detected:
The presence of DA cells in the SNpc and DA terminals in the striatum can be visualized using different phenotypic histological markers. Changes can be captured by measurement of markers specific for dopaminergic neurons such as tyrosine hydroxylase (TH),dopamine transporter (DAT) and vesicular monoamine transporter type 2 (VMAT2). Degenerating and/or degenerated neurons can be detected by the silver stains and the Fluoro Jade stains. Depending on the chemical stressor, study design and animal species/strain, the methodology required for the analysis of neuropathology and function may vary as it is recognized that different endpoints can be quantitatively and/or qualitatively affected differently. However, when testing potential neurotoxic chemicals, it is important to assess the integrity and function of the nigra-striatal pathway. Some well-developed and accepted techniques such as quantification of dopaminergic neurons in the substantia nigra par compacta, quantification of dopaminergic terminals in the striatum, quantification of dopamine content in the striatum and detection of Lewy Body-like aggregation, which are commonly used for these purposes, are described below (Tieu, 2011):
• The silver degeneration stain is a method to trace degeneration of axons. By this matter, products from disintegrated cells are visualized (Switzer R., 2000; Betarbet et al., 2000). The mechanism by which the siver degeneration stain labels degenerating neurons is unknown.
• Fluoro Jade stain is a fluorochrome derived from fluorescein used in neuroscience disciplines to label degenerating neurons. It is an alternative technique to traditional methods for labeling degenerating neurons such as silver degeneration staining. Fluoro-Jade may be preferred to other degeneration stains due to the simplicity of staining procedures, which are a common drawbacks of conventional stains. However, the mechanism by which fluoro-jade labels degenerating neurons is unknown (Betarbet et al., 2000, Schmued et al., 1997).
• Detection of TH, the enzyme responsible for catalyzing the conversion of the amino acid L-tyrosine to L-3,4-dihydroxyphenylalanine (L-DOPA), a precursor for dopamine. Detection of TH can be done either by immunocytochemistry followed by cell counting (quantitative evaluation) or by western blot followed by densitometry analysis (Betarbet et al., 2000, Lee 1987, Fetissov 1999).
• Counting of cells, immunostained for TH, or counting of nuclei by e.g. with Nissel’s, DAPI (Kapuscinski, 1995) or Hoechst stain (Latt et al., 1976) should be done following standard morphometric protocols. However, inclusion of stereological cell counts to assess neurodegeneration is representing the most sensitive method to confirm quantitatively specific morphological changes (Dauer 2008, Brooks 1992, Thiruchelvam 2000a and 2000b).
• Quantification of dopaminergic neurons in SNpc: the average number of DA neurons in adult mouse SN is approximately 8.000 to 14.000, depending on strain (Zaborszky and Vadasz 2001). Their distribution is not homogeneous with difference in density between the caudal and rostral part of the SN. The gold standard for counting neurons is then to use an unbiased stereological protocol for cell counting with an optical dissector system (Tieu et al., 2011). This requires a computerized stereology software. The count should include TH+ neurons as well the total count of neurons using a non-specific cell stain (e.g. Nisell’s, Fox3).
• Quantification of dopaminergic terminals in the striatum: the density of dopaminergic terminals is not homogeneous in the striatum, increasing from the rostral to the caudal part and representative regions of the striatum should be assessed. This can be done by digitalization of the fibres and quantification by optical density or quantification of the fiber density identifyied by by TH+ immunoreactivity (Tieu et al., 2011; Fernagut et al., 2007). Alternatively, striatal tissue can be isolated for immunobloting of TH or DAT.
• DA transporters (DAT) and vesicular monoamine transporter type 2 (VMAT2) can be visualized and quantified using immunocytochemistry (single cell levels) or western blot followed by densitometry analysis, to quantify the changes in their expression. (Hirata et al., 2007; Fornai et al., 2003; Tong et al., 2011; Ciliax et al., 1995). • DA, DOPAC (DA metabolite) and homovanillic acid (HVA) content in the striatum can be quantified through several methodologies such as capillary electrophoresis, spectrofluorimetry and high performance liquid chromatography (HPLC). The commonly used detectors for chromatography include MS, UV, optical fiber detector, electrochemical detector and fluorescence detector (Zhao et al., 2011, Fornai et al., 2005, Magnusson et al., 1980). • Indentification of LB in standard histological sections stained with haematoxylin and eosin, they are characterized by the presence of pale eosinophilic vacuoles (Betarbet et al., 2000 and 2006; Pappolla et al., 1988; Dale et al., 1992).
• Immuno staining for α-synuclein and ubiquitin to identify and quantify Lewy bodies presence. In vivo, α-synuclein and ubiqutin can be evaluated in the fixed tissue and quantified for fluorescence intensity (Betarbet et al., 2000 and 2006; Forno et al., 1996, Tiller-Borcich 1988; Galloway et al., 199;, Kuzuhara et al., 1988; Kuusisto eyt al., 2003).
• Imaging techniques: 18-fluoro-dopa positron emission tomography (PET) quantification of various dopamine presynaptic markers (e.g. dopamine transporter DAT, vescicular monoamine transporter type 2 VAT2) identified by single photon emission tomography (SPECT). They permit to visualize the loss of nigrostriatal DA neurons in patients(Shapira et al. 2013) .

Taxonomic applicability:
Parkinson’s disease (PD), one of the best characterized parkinsonian disorder, is a progressive age-related human neurodegenerative disease with a multi-factorial pathogenesis implicating various genetic and environmental factors and is more prevalent in males (Fujita et al., 2014). However, the anatomy and function of the nigrostriatal pathway is conserved across mammalian species (Barron et al., 2010).
Pathological changes, similar to the one described in human PD, have been reproduced with chemicals such as rotenone and MPTP. These chemicals have been tested successfully in multiple mammalian species, including primates, rats and mice. The mouse C57BL/6 strain is the most frequently used strain in the reported experiments. A difference in vulnerability was observed, particularly for rats, depending on the strain and route of administration, possibly indicating the relevance of genetic factors in the development of this pathology. The Lewis strain gives more consistency in terms of sensitivity when compared to the Sprague Dawley. In addition to rodents, the pesticide rotenone has been also studied in Caenorhabditis elegans (C.elegans), Drosophila, Zebrafish and Lymnaea Stagnalis (L.stagnalis) (Johnson et al., 2015).

References:
Ayton S and Lei P. 2014. Nigral Iron Elevation Is an Invariable Feature of Parkinson’s Disease and Is a Sufficient Cause of Neurodegeneration. Biomed Research Inernational. (2014) 1-9.
Asanuma M, Miyazaki I, Ogawa N. (3003). Dopamine or L-DOPA-induced neurotoxicity: the role of dopamine quinone formation and tyrosinase in a model of Parkinson’s disease. Neurotox Res (5) 165-76.
Barron AB, Søvik E, Cornish JL (2010). The roles of dopamine and related compounds in reward-seeking behavior across animal phyla". Frontiers in Behavioral Neuroscience 4: 163.
Ben-Shachar D, Youdim MBH. 1991.Intranigral Iron Injection Induces Behavioral and Biochemical “Parkinsonism” in Rat. Journal of Neurochemistry . 57(6), 2133–5.
Bernhaimer H, Birkmayer W, Hornykiewicz O, Jellinger K, Seitelberger F. 1973. Brain dopamine and the syndrome of Parkinson and Huntington. Clinical, morphological and neurochemical correlations. J Neurol.Sci.(20) 415-5.
Betarbet R, Sherer TB, MacKenzie G, Garcia-Osuna M, Panov AV, Greenamyre JT. 2000. Chronic systemic pesticide exposure reproduces features of Parkinson’s disease. Nature neuroscience. 3 (12) 1301-6.
Betarbet R, Canet-Aviles RM, Sherer TB, Mastroberardino PG,Mc Lendon C, Kim JH, Lund S, Na HM, taylor G, Bence NF, kopito R, seo BB, Yagi T, Yagi A, Klinfelter G, Cookson MR, Greenmyre JT. 2006. Intersecting pathways to neurodegeneration in Parkinson’s disease: effects of the pesticide rotenone on DJ-1, α-synuclein, and the ubiquitin-proteasome system. Neurobiology disease. (22) 404-20.
Braak H, Ghebremedhin E, Rub U, Bratzke H, Del Tredici K. 2004.Stages in the development of Parkinson’s disease-related pathology. CellTissue Res. (318) 121-4.
Braak H, Del Tredici K. 2009. Neuroanatomy and pathology of sporadic Parkinson’s disease. Adv Anat Embryol Cell Biol (201) 1-119. Brooks AI, Chadwick CA, Gelbard HA, Cory-Slechta DA, Federoff HJ. 1999. Paraquat elicited neurobehavioral syndrome caused by dopaminergic neuron loss. Brain Research (823) 1-10.
Canuti-Silvestri I, Shukitt-Hale B, Joseph JA. (2003). Dopamine neurotoxicity: age dependent behavioural and histological effects. Neurobiol aging (24) 697-6.
Dale GE, Probst A, Luthert P, Martin J, Anderton BH, Leigh PN. 1992.Relationships between Lewy bodies and pale bodies in Parkinson's disease. Acta Neuropathol. 83(5):525-9.
Dauer W, Przerdborski S. 2003. Parkinson’sdisease: Mechanisms and Models.Neuron. 39, 889-9.
Dickinson D. 2012. Parkinson’s disease and parkinsonism: Neuropathology.Cold Spring Harb Perspect Med. 2:a009258.
Efremova L, Scildknecht S, Adam M, pape R, Gutbier S, Hanf B, Burkle A, Leist M. 2015. Prevention of the degeneration of dopaminergic neurons in an astrocyte co-culture system allowing endogenous drug metabolism. British Journal of Pharmacology; 172; 4119-32.
Fetissov SO, Marsais F. 1998. Combination of immunohistochemical and in situ hybridization methods to reveal tyrosine hydroxylase and oxytocin and vasopressin mRNA in magnocellular neurons of obese Zucker rats. Braian research Protocols. 4, 36-3.
Fornai F, Lenzi P, Gesi M, Ferrucci M, Lazzeri G, Busceti C, Ruffoli R, Soldani P, Ruggieri S, Alessandri’ MG, Paparelli A. 2003. Fine structure and mechanisms underlying nigrostriatal inclusions and cell death after proteasome inhibition. The journal of neuroscience. 23 (26) 8955-6.
Forno LS, DeLanney LE, Irwin I, Langston JW. (1992). Electron microscopy of lewy bodies in the amigdala-parahippocampal region. Comparison eith inclusion bodies in the MPTP-treated squirrel monkey. Adv.neurol.(69) 217-8.
Forno LS. (1969). Concentric hyaline intraneuronal inclusion of Lewy type in brains of elderly person (50 incident cases): Relationship to parkinsonism. J Am Geriatr Soc. (6) 557-5.
Fujita KA, Ostaszewski M, Matsuoka Y, Ghosh S, Glaab E, Trefois C, Crespo I, Perumal TM, Jurkowski W, Antony PM, Diederich N, Buttini M, Kodama A, Satagopam VP, Eifes S, Del Sol A, Schneider R, Kitano H, Balling R. Integrating pathways of Parkinson's disease in a molecular interaction map. Mol Neurobiol. 2014 Feb;49(1):88-102.
Galloway PG, Mulvihill P, perry G. 1992. Filaments of Lewy bodies contain insoluble cytoskeletal elements. AmJ Pathol. (140) 809-2. Gotz ME, Double K, Gerlach M, Youdim MBH, Riederer P. 2004. The relevance of iron in the pathogenesis of Parkinson’s disease. Ann.N.Y. Acad. Sci. (1012) 193-8.
Hirata Y, suzuno S, tsuruta T, OH-hashi K, Kiuchi K. 2008. The role of dopamine transporter in selective toxicity of manganese and rotenone. Toxicology. (244). 249-6.
Hornykiewicz O, Kish SJ. 1987. Biochemical pathophysiology of parkinson’s disease. In Parkinson’s Disease. M Yahr and K.J. Bergmann, eds (New.York: Raven Press) 19-34.
Kapuscinski J. 1995. Biotechnic and Histochemistry, 70(5), 220-3.
Kim-Han JS, Dorsey JA, O’Malley KL. 2011. The parkinsonian mimetic MPP+, specifically impairs mitochondrial transport in dopamine axons. The Journal of Neuroscience. 31(19) 7212-1.
Kuusisto E, Parkkinen L, Alafuzoff I. 2003. Morphogenesis of Lewy bodies: dissimilar incorporation of α-synuclein, ubiquitin and 62. J Neuropathol Exp Neurol. (62)1241-3.
Kuzuhara S, mori H, Izumiyama N, Yoshimura M, Ihara Y. 1988. Lewy bodues are ubiquinated. A light and electron microscopic immunocytochemical study. Acta Neuropathol. (75) 345-3.
Jellinger KA. 2009. A critical evaluation of current staging of α-synuclein pathology in Lewy body disorders. Biochemica and Biophysica Acta. 730-0.
Johnson ME, Bobrovskaya L. 2015. An update on the rotenone models of parkinson’s disease: Their ability to reproduce features of clinical disease and model gene-environment interactions. 946). 101-16.
Latt, SA; Stetten, G; Juergens, LA; Willard, HF; Scher, CD .1975. Recent developments in the detection of deoxyribonucleic acid synthesis by 33258 Hoechst fluorescence. The journal of histochemistry and cytochemistry : Official Journal of the Histochemistry Society 23 (7): 493–5.
Liang CL; wang TT; Luby-Phelps K, German DC. 2007. Mitochondria mass is low in mouse substantia nigra dopamine neurons: Implication for Parkinson’s disease. Experimental Neurology (203) 370-80.
Lotharius, J., Brundin, P., 2002. Pathogenesis of Parkinson’s disease: dopamine, vesicles and α-synuclein. Nat. Rev., Neurosci. 3, 932– 2.
Magnusson O., Nilsson LB, Westerlund D. 1980). Simultaneous determination of dopamine, DOPAC, and homovanilic acid. Direct injection of supernatants from the brain tissue homogenates in a liquid chromatography-electrochemical detection system. J.Chromatogr, 221, 237-47.
Minnema DJ, Travis KZ, Breckenridge CB, Sturgess NC, Butt M, Wolf JC, Zadory D, Beck MJ, Mathews JM, tisdel MO, Cook AR, Botham PA, Smith LL. 2014. Dietary administration of paraquat for 13 weeks does not result in a loss of dopaminergic neurons in the substantia nigra of C57BL/6J mice. (68). 250-8.
O’Malley KL. 2010. The role of axonopathy in Parkinson’s disease. 2010. Experimental Neurobiology. (19). 115-19.
Orimo S, Amino T, Itoh Y, Takahashi A, Kojo T, Uchihara T, Tsuchiya K, Mori F, Wakabayashi K, Takahashi h. 2005. Cardiac sympathetic denervation precedes neuronal loss in the sympathetic ganglia in Lewy body disease. Acta Neuropathol (109) 583-8.
Ossowska K., Wardas J, Smialowska M, Kuter K, Lenda T, Wieronska JM, Zieba B, Nowak P, Dabrowska J, Bortel A, Kwiecinski A, Wolfarth S. 2005. A slowly developing dysfunction of dopaminergiv nigrostriatal neurons induced by long-term paraquat administration in rats: an animal model of preclinical stages of Parkinso’s disease ? European Journal of Neurosciences. (22) 1294-04.
Pappolla MA, Shank DL, Alzofon J, Dudley AW.1988. Colloid (hyaline) inclusion bodies in the central nervous system: their presence in the substantia nigra is diagnostic of Parkinson's disease. Hum. Pathol.19(1):27-1.
Pavese N, Brooks DJ. 2009. Imaging neurodegeneration in parkinson’s disease.. Biochimica and Biophysica Acta (1972) 722-9. Pissadaki EK, Bolam JP. 2013. The energy cost of action potential propagation in dopamine neurons: clues to susceptibility in Parkinson’s disease. (7) 1-17.
Raff MC, Whitemore AV, Finn JT. 2002. Axonal self-destruction and neurodegeneration. Science (296) 868-1.
Robinson D.1997. Neurobiology. Published by Springer-Verlag. 245-247.
Schapira AHV. 2013. Recent developments in biomarkers in Parkinson disease. Neurology. 26 (4) 395-0.
Shmued LC, Albertson C, Sikker W. 1997. Fluoro-jade: a novel fluorochrome for the sensitive and reliable histochemical localization of neuronal degeneration. Brain research. 751, 37-6.
Shulman JM, DeJager PL, Feany MB. 2011. Parkinson’s disease: Genetics and Pathogenesis. Annu.Rev.Pathol.Mech.Dis. 6:193-2.
Switzer RC. 2000. Application of silver degeneration stains for neurotoxicity testing. Toxicologic pathology. 28(1) 70-83.
Thiruchelvam M, Brockel BJ, Richfield EK, Bags RB, Cory-Slechta DA. (2000a). potential and preferential effects of combined paraquat and maneb on nigrostriatal dopamine system: environmental risk factor for Parkinson’s disease? Brian research (873) 225-4.
Thiruchelvam M, Richfield EK, Bags RB, tank AW, Cory-Slechta DA. (2000b). The nigrostriatal dopaminergic system as a potential target of repeated exposuresto combined paraquat and maneb: implication for Parkinson’s disease. J.neurosci. (20). 9207-4.
Tieu K. 2011. A guide to neurotoxic animal models of Parkinson's disease.Cold Spring Harb Perspect Med. 2011 Sep;1(1):a009316. doi: 10.1101/cshperspect.a009316.
Tong J, Boileau I, Furukawa Y, Chang LJ, Wilson AA, Houle S, Kish S. 2011. Distribution of vescicular monoamine transporter 2 protein in human brain: implications for brain imaging studies. Journal of cerebral blood flow & metabolism. (31) 20165-5.
Tiller-Borcich JK, Forno LS.(1988) Parkinson’s disease and dementia with neuronal inclusions in the cerebral cortex: lewy bodies or Pick bodies. J Neuropathol Exp. Neurol. (5) 526-5.
Zhao Hong-Xia, Mu Hui, Bai Yan-Hong, Hu Yu, Hu Ying-Mei.2011. A rapid method for the determination in porcine muscle by pre-column derivatization and HPLC with fluorescin detection. Journal of pharmaceutical analysis. 1(3); 208-12.